EC 3.4.21.B4: granzyme K (BRENDA)
Reaction: endopeptidase activity. Cleaves after Lys and Arg
Class: Hydrolases > Acting on peptide bonds (peptidases) > Serine endopeptidases
Synonyms: fragmentin, Gr3, granzyme 3, granzyme K, granzyme tryptase K, GRK, grzK, Gzm K, GzmK, lymphocyte tryptase 2, RNK-Tryp-2, S01.146, tryptase

Protein:
- Homo sapiens, Mus musculus, Rattus norvegicus [Babe 1998, Wilharm 1999a, Wilharm 1999b, Hink-Schauer 2002, Shi 1992, Hameed 1988, Sayers 1994, Jackson 1998, Bratke 2005, Bade 2005, Babe 2004a, Babe 2004b, Zhao 2007a, Zhao 2007b, Guo 2008, Guo 2010, Cooper 2011, Plasman 2014]
- Gzmk (O35205); Mus musculus [Jenkins 2008, Turner 2019]
- GZMK (P49863); Homo sapiens [Hirata 2006, Bovenschen 2009, Bratke 2008, Plasman 2014, Sharma 2016, Turner 2019]

Natural substrates and products:
- can trigger DNA fragmentation and is involved in apoptosis; Homo sapiens [Hink-Schauer 2002]
- granzyme K expressing cytotoxic T lymphocytes protects against influenza virus in granzyme AB-/- mice. GrzK plays an important role in CD8+ T-cell cytotoxicity both in the presence and absence of grzA and B; Mus musculus [Jenkins 2008]
- Protein + H2O -> ?; Homo sapiens, Mus musculus, Rattus norvegicus [Babe 1998, Wilharm 1999a, Wilharm 1999b, Hink-Schauer 2002, Shi 1992, Hameed 1988, Sayers 1994, Jackson 1998]
- redox factor-1/apurinic apyrimidinic endonuclease Ape1 + H2O -> ? (Ape1 cleavage by Granzyme K facilitates intracellular reactive oxygen species accumulation and enhances granzyme K-induced cell death); Homo sapiens [Guo 2008]

Substrates and products:
- cleaves synthetic thiobenzyl ester substrates after Lys and Arg, no substrates for the mature enzyme: Boc-Ala-Ala-Met-thiobenzyl ester and Boc-Ala-Ala-Asp-thiobenzyl ester; Homo sapiens [Wilharm 1999b]
- for single-residue thioester substrates the enzyme shows a 2fold preference for a Lys versus Arg residue at P1. With oligopeptide substrates the enzyme displays peptidolytic activity C-terminal to both Lys and Arg residues with comparable rates of hydrolysis; Homo sapiens [Babe 1998]
- granzyme K prefers Arg over Lys at P1 position. Granzyme K and granzyme A display highly restricted substrate specificities that overlapp only partially. Whereas granzyme K and granzyme A cleave SET with similar efficiencies likely at the same sites, both granzymes cleave the pre-mRNA-binding protein heterogeneous ribonuclear protein K with different kinetics at distinct sites. Granzyme K is markedly more efficient in cleaving heterogeneous ribonuclear protein K than granzyme A. Granzyme K, but not granzyme A, cleaves the microtubule network protein beta-tubulin after two distinct Arg residues. Neither GrK cleavage sites in beta-tubulin nor a peptide based proteomic screen reveal a clear granzyme K consensus sequence around the P1 residue, suggesting that GrK specificity depends on electrostatic interactions between exosites of the substrate and the enzyme; Homo sapiens [Bovenschen 2009]
- most efficiently hydrolyzes the carboxylic side of Phe-Tyr-Arg (P3-P2-P1) sequence; Homo sapiens [Hirata 2006]
- no substrates: Boc-Ala-Ala-Met-thiobenzyl ester and Boc-Ala-Ala-Asp-thiobenzyl ester; Mus musculus [Wilharm 1999a]
- substrate identification analysing substrate repertoire and specificity by N-terminal COFRADIC assisted N-terminomics on the homologous enzyme. Comparisons of specificity profiles of human and mouse enzymes revealing only subtle differences and pointed to substrate occupancies in the P1, P1', and P2' position as the main determinants for substrate recognition, overview; Mus musculus, Homo sapiens [Plasman 2014]
- actin + H2O -> ?; Homo sapiens [Bovenschen 2009]
- benzyloxycarbonyl-Arg p-nitrobenzyl ester + H2O -> benzyloxycarbonyl-Arg + p-nitrobenzyl alcohol; Homo sapiens [Hirata 2006]
- benzyloxycarbonyl-L-Arg-thiobenzyl ester + H2O -> benzyloxycarbonyl-L-Arg + thiobenzyl alcohol; Homo sapiens [Zhao 2007b]
- benzyloxycarbonyl-L-Lys-thiobenzyl ester + H2O -> benzyloxycarbonyl-L-Lys + thiobenzyl alcohol; Homo sapiens [Hirata 2006]
- benzyloxycarbonyl-Lys-thiobenzyl ester + H2O -> benzyloxycarbonyl-Lys + thiobenzyl alcohol; Homo sapiens [Zhao 2007a]
- beta-tubulin + H2O -> ? (cleaves beta-tubulin after Arg62 (YVPR-/-AV) and Arg282 (QQYR-/-AL)); Homo sapiens [Bovenschen 2009]
- Bid protein + H2O -> tBid protein + ? (GzmK directly processes Bid to produce its active form tBid); Homo sapiens [Zhao 2007b]
- Cbz-L-Arg-4-nitroanilide + H2O -> Cbz-L-Arg + 4-nitroaniline (little hydrolyzed by Gr3); Homo sapiens [Hirata 2006]
- Cbz-L-Arg-7-amido-4-methylcoumarin + H2O -> Cbz-L-Arg + 7-amino-4-methylcoumarin (little hydrolyzed by Gr3); Homo sapiens [Hirata 2006]
- Cbz-L-Lys-4-nitroanilide + H2O -> Cbz-L-Lys + 4-nitroaniline (little hydrolyzed by Gr3); Homo sapiens [Hirata 2006]
- Cys-Gly-Tyr-Gly-Pro-Lys-Lys-Lys-Arg-Lys-Val-Gly-Gly + H2O -> ?; Homo sapiens [Babe 1998]
- Cys-Gly-Tyr-Gly-Pro-Lys-Lys-Lys-Arg-Lys-Val-Gly-Gly + H2O -> Cys-Gly-Tyr-Gly-Pro-Lys + Lys-Lys-Arg + Lys-Val-Gly-Gly; Homo sapiens [Babe 2004a]
- endoplasmic reticulum-associated SET complex + H2O -> ?; Homo sapiens [Bovenschen 2009]
- fluorescence resonance energy transfer substrate-25Arg peptide + H2O -> ? (most effectively hydrolyzes the substrate fluorescence resonance energy transfer substrate-25Arg peptide in the FRETS-25Xaa series tested); Homo sapiens [Hirata 2006]
- fluorescence resonance energy transfer substrate-25Lys peptide + H2O -> ? (far less effectively cleaved than fluorescence resonance energy transfer substrate-25Arg peptide); Homo sapiens [Hirata 2006]
- heterogeneous nuclear ribonucleoprotein K + H2O -> ? (granzyme K and granzyme A cleave with different kinetics at distinct sites); Homo sapiens [Bovenschen 2009]
- N-acetyl-YRFK-4-nitroanilide + H2O -> N-acetyl-YRFK + 4-nitroaniline; Homo sapiens [Guo 2010]
- N-tert-butoxycarbonyl-Ala-Ala-Asp-thiobenzyl ester -> ?; Rattus norvegicus [Sayers 1994]
- N-tert-butoxycarbonyl-Ala-Ala-Met-thiobenzyl ester -> ?; Rattus norvegicus [Sayers 1994]
- Nalpha-benzyloxycarbonyl-L-Arg-thiobenzyl ester -> ?; Mus musculus, Homo sapiens, Rattus norvegicus [Wilharm 1999a, Wilharm 1999b, Shi 1992]
- Nalpha-benzyloxycarbonyl-L-Lys-thiobenzyl ester -> ?; Mus musculus, Homo sapiens [Wilharm 1999a, Wilharm 1999b]
- Nalpha-CBZ-L-lysine thiobenzyl ester -> ?; Homo sapiens [Hameed 1988]
- nucleosome assembly protein SET + H2O -> ?; Homo sapiens [Zhao 2007a]
- Z-Arg-thiobenzyl ester + H2O -> Z-Arg + thiobenzyl alcohol; Homo sapiens [Babe 2004a]
- Z-Leu-Arg-Gly-Gly-7-amido-4-methylcoumarin + H2O -> Z-Leu-Arg + Gly-Gly-7-amino-4-methylcoumarin; Homo sapiens [Hirata 2006]
- Z-Lys-thiobenzyl ester + H2O -> ?; Homo sapiens [Babe 1998]
- Z-Lys-thiobenzyl ester + H2O -> Z-Lys + thiobenzyl alcohol; Homo sapiens [Babe 2004a]

Inhibitors (-):
- 3,3-diphenylpropanoyl-Pro-(4-AmPhGly)P(OPh)2 (potent inhibitor); Homo sapiens [Jackson 1998]
- 3,4-dichloroisocoumarin (complete inactivation at 0.1 mM); Homo sapiens [Babe 1998]
- 3,4-dichloroisocoumarin (complete inhibition at 0.1 mM); Homo sapiens [Babe 2004a]
- 4-aminobenzamidine (57% inactivation at 5 mM); Mus musculus [Wilharm 1999a]
- 4-aminobenzamidine (81% inactivation at 5 mM); Homo sapiens [Wilharm 1999a]
- Aprotinin (0.015 mM); Homo sapiens [Zhao 2007a]
- Aprotinin (89% inactivation at 0.005 mM); Mus musculus [Wilharm 1999a]
- Aprotinin (93% inactivation at 0.015 mM); Homo sapiens [Wilharm 1999b]
- Aprotinin (94% inactivation at 0.005 mM); Homo sapiens [Wilharm 1999a]
- Aprotinin (complete inhibition at 0.015 mM); Homo sapiens [Babe 2004a]
- benzamidine (50% inhibition at 27 mM); Homo sapiens [Babe 1998]
- benzamidine (55% inactivation at 27 mM); Homo sapiens [Wilharm 1999a]
- benzamidine (56% inactivation at 27 mM); Homo sapiens [Wilharm 1999b]
- benzamidine (57% inactivation at 27 mM); Mus musculus [Wilharm 1999a]
- bikunin (light chain of inter-alpha-trypsin inhibitor); Homo sapiens, Mus musculus [Wilharm 1999a]
- bikunin (subunit of inter-alpha-trypsin inhibitor complex, physiologic inhibitor); Homo sapiens [Wilharm 1999b]
- carbobenzoxy-Thr-(4-AmPhGly)P(OPh)2 (quite specific but weak inhibitor); Homo sapiens [Jackson 1998]
- D-Phe-Pro-Arg-CH2Cl (good inhibitor); Rattus norvegicus [Shi 1992]
- diisopropylfluorophosphate (complete inhibition at 0.1 mM); Homo sapiens [Babe 2004a]
- Glu-Gly-Arg-chloromethyl ketone (52% inactivation at 0.1 mM); Mus musculus [Wilharm 1999a]
- Glu-Gly-Arg-chloromethyl ketone (97% inactivation at 0.1 mM); Homo sapiens [Wilharm 1999a]
- human blood plasma; Homo sapiens [Wilharm 1999b]
- inter-alpha-inhibitor protein (physiological inhibitor, significantly inhibits catalytic activity in vitro); Homo sapiens [Sharma 2016]
- inter-alpha-trypsin inhibitor (complete inhibition at 66 nM); Homo sapiens [Babe 2004a]
- inter-alpha-trypsin inhibitor complex (physiologic inhibitor); Homo sapiens [Wilharm 1999b]
- Kunitz-type inhibitor aprotinin; Homo sapiens [Wilharm 1999b]
- L-Phe-L-Pro-L-Arg-chloromethyl ketone (complete inhibition at 0.1 mM); Homo sapiens [Babe 2004a]
- leupeptin (22% inactivation at 0.2 mM); Mus musculus, Homo sapiens [Wilharm 1999a, Wilharm 1999b]
- leupeptin (50% inhibition at 0.2 mM); Homo sapiens [Babe 1998, Babe 2004a]
- leupeptin (92% inactivation at 0.2 mM); Homo sapiens [Wilharm 1999a]
- N-acetyl-YRFK-chloromethylketone; Homo sapiens [Guo 2010]
- PefablocSC (44% inactivation at 1 mM); Homo sapiens [Wilharm 1999a]
- PefablocSC (94% inactivation at 1 mM); Mus musculus, Homo sapiens [Wilharm 1999a, Wilharm 1999b]
- Phe-Pro-Arg-chloromethyl ketone (98% inactivation at 0.1 mM); Homo sapiens [Wilharm 1999a]
- Phe-Pro-Arg-chloromethyl ketone (complete inactivation at 0.1 mM); Mus musculus, Homo sapiens [Wilharm 1999a, Wilharm 1999b]
- phenylmethylsulfonyl fluoride (complete inactivation at 2 mM); Homo sapiens [Babe 1998, Wilharm 1999b]
- phenylmethylsulfonyl fluoride (complete inhibition at 2 mM); Homo sapiens [Babe 2004a]
- Phenylmethylsulfonylfluoride (2 mM); Homo sapiens [Zhao 2007a]
- second carboxy-terminal Kunitz-type domain of bikunin; Homo sapiens, Mus musculus [Wilharm 1999a]
- second carboxy-terminal Kunitz-type domain of bikunin (physiologic inhibitor); Homo sapiens [Wilharm 1999b]
- Soybean trypsin inhibitor (50% inhibition at 0.025 mM); Homo sapiens [Babe 1998]
- Tos-Lys-CH2Cl (complete inhibition at 0.1 mM); Homo sapiens [Babe 2004a]
- Z-LysP(OPh)2 (best inhibitor); Homo sapiens [Jackson 1998]
- Z-Trp-Ch2Cl (moderate inhibitor); Rattus norvegicus [Shi 1992]
- Zn2+ (significant reduction of enzyme activity); Homo sapiens [Babe 1998]

Ki:
- 0.000022 mM for second carboxy-terminal Kunitz-type domain of bikunin (pH 7.6); Mus musculus, Homo sapiens [Wilharm 1999a, Wilharm 1999b]
- 0.000027 mM for second carboxy-terminal Kunitz-type domain of bikunin (pH 7.6); Homo sapiens [Wilharm 1999a]
- 0.000033 mM for bikunin (pH 7.6); Mus musculus [Wilharm 1999a]
- 0.00005 mM for bikunin (pH 7.6); Homo sapiens [Wilharm 1999b]
- 0.00006 mM for bikunin (pH 7.6); Homo sapiens [Wilharm 1999a]
- 0.000064 mM for inter-alpha-trypsin inhibitor complex (pH 7.6); Homo sapiens [Wilharm 1999b]

KM:
- 0.14 mM for Nalpha-benzyloxycarbonyl-L-Arg-thiobenzyl ester (pH 7.6); Homo sapiens [Wilharm 1999b]
- 0.6 mM for benzyloxycarbonyl-Arg p-nitrobenzyl ester; Homo sapiens [Hirata 2006]
- 1.7 mM for Nalpha-benzyloxycarbonyl-L-Lys-thiobenzyl ester (pH 7.6); Homo sapiens [Wilharm 1999b]
- 5.2 mM for benzyloxycarbonyl-L-Lys-thiobenzyl ester; Homo sapiens [Hirata 2006]

Specific activity:
- 0.0529 µmol/min/mg (cell extract, using benzyloxycarbonyl-Lys-thiobenzyl ester as a substrate, at 25°C); Homo sapiens [Hirata 2006]
- 37.1 µmol/min/mg (after 1202.9fold purification, using benzyloxycarbonyl-Arg p-nitrobenzyl ester as a substrate, at 25°C); Homo sapiens [Hirata 2006]
- 63.7 µmol/min/mg (after 1202.9fold purification, using benzyloxycarbonyl-Lys-thiobenzyl ester as a substrate, at 25°C); Homo sapiens [Hirata 2006]
- 8.94 µmol/min/mg; Rattus norvegicus [Sayers 1994]

Function:
- physiological function (GzmK influences wound healing by augmenting inflammation and impeding epithelialization. GzmK-/- mice exhibit improved wound closure, matrix organization, and tensile strength compared with wild-type mice. Reduced proinflammatory IL-6, ICAM-1, VCAM-1, and MCP-1 expressions are observed at 3 days after injury. GzmK induces IL-6 expression in keratinocytes and skin fibroblasts that is dependent on PAR-1 activation. Keratinocytes, but not skin fibroblasts, exposed to GzmK show impaired wound healing in vitro); Mus musculus [Turner 2019]
- physiological function (extracellular granzyme K proteolytically activates protease-activated receptor-1 leading to increased interleukin 6 and monocyte chemotactic protein 1 production in endothelial cells. Granzyme K also increases tumour necrosis factor alpha-induced inflammatory adhesion molecule expression); Homo sapiens [Sharma 2016]
- physiological function (granzyme K induces pro-inflammatory cytokine release (interleukin-6, interleukin-8 and monocyte chemotactic protein-1) through the activation of protease-activated receptor-1, induces activation of both the ERK1/2 and p38 MAP kinase signaling pathways, and significantly increases fibroblast proliferation); Homo sapiens [Cooper 2011]
- physiological function (in burn tissue, granzyme K expression is elevated compared with normal skin, with expression predominantly found in macrophages. Granzyme K is expressed and secreted by cultured human classically activated macrophages); Homo sapiens [Turner 2019]
- physiological function (the enzyme has a role in cytotoxic and inflammatory processes); Mus musculus, Homo sapiens [Plasman 2014]
- physiological function (valosin-containing protein cleavage by granzyme K accelerates an endoplasmic reticulum stress leading to caspase-independent cytotoxicity of target tumor cells); Homo sapiens [Guo 2010]

Localisation:
- extracellular; Homo sapiens [Cooper 2011, Sharma 2016]

Source tissue:
- blood plasma (increased GzmK levels during viral infections); Homo sapiens [Bade 2005]
- bronchoalveolar lavage fluid (from patients with allergic asthma (before and after segmental allergen challenge), and in patients with mild chronic obstructive pulmonary disease (COPD), pneumonia and in healthy controls. Expression of granzyme K is upregulated in acute airway inflammation, both in infectious and non-infectious diseases); Homo sapiens [Bratke 2008]
- culture condition:CD56+ cell; Homo sapiens [Guo 2008]
- cytotoxic T-cell; Homo sapiens [Bratke 2005, Bade 2005, Hirata 2006]
- embryonic fibroblast (of lung); Homo sapiens [Cooper 2011]
- HeLa cell; Homo sapiens [Zhao 2007b, Guo 2008]
- HUVEC cell; Homo sapiens [Sharma 2016]
- JURKAT cell; Homo sapiens [Zhao 2007b]
- leukocyte; Homo sapiens [Hameed 1988]
- lung (mRNA exptression); Homo sapiens [Babe 2004a]
- lung fibroblast (fetal); Homo sapiens [Cooper 2011]
- lymphocyte; Homo sapiens, Rattus norvegicus [Wilharm 1999b, Shi 1992, Jackson 1998]
- macrophage (granzyme K is expressed and secreted by cultured classically activated macrophages); Homo sapiens [Turner 2019]
- memory T-cell; Homo sapiens [Guo 2008]
- natural killer cell; Homo sapiens [Bratke 2005, Hirata 2006, Guo 2008]
- natural killer cell (mRNA exptression); Homo sapiens [Babe 2004a]
- NK cell; Mus musculus [Wilharm 1999a]
- RNK-16 cell; Rattus norvegicus [Shi 1992, Sayers 1994]
- skin; Homo sapiens, Mus musculus [Turner 2019]
- spleen (mRNA exptression); Homo sapiens [Babe 2004a]
- T-cell; Mus musculus [Wilharm 1999a]
- T-lymphocyte (cytotoxic); Homo sapiens [Babe 1998]
- thymus (mRNA exptression); Homo sapiens [Babe 2004a]

Post-translational modification:
- no potential sites for N-linked glycosylation; Rattus norvegicus [Sayers 1994]

Variants:
- S195A (more stable but otherwise identical to wild-type enzyme); Homo sapiens [Hink-Schauer 2002]
- S214A (inactive); Homo sapiens [Zhao 2007a, Guo 2008]

Molecular weight:
- 25000 Da (PAGE, non-reducing conditions); Homo sapiens [Hameed 1988]
- 25000 Da (reducing SDS-PAGE); Homo sapiens [Babe 2004a]
- 27000 Da (SDS-PAGE); Rattus norvegicus [Shi 1992]
- 28000 Da (PAGE, reducing conditions); Homo sapiens [Hameed 1988]
- 28000 Da (SDS-PAGE); Homo sapiens [Babe 1998]
- 28000 Da (non-reducing SDS-PAGE); Homo sapiens [Babe 2004a]

pH optimum:
- 7.5; Homo sapiens [Babe 1998, Babe 2004a]
- 8.2-8.6; Homo sapiens [Wilharm 1999b]
- 8.5-9; Homo sapiens [Hirata 2006]

pI:
- 10.2 (calculated from nucleotide sequence); Homo sapiens [Babe 1998]
- 10.2 (predicted from sequence); Homo sapiens [Babe 2004a]

Stability:
- enzyme quickly loses catalytic activity when diluted and stored in solution, Tween-20 or bovine serum albumin prevent loss of activity; Homo sapiens [Babe 1998]

Crystal structure:
- sitting drop vapor diffusion method; Homo sapiens [Hink-Schauer 2002]

Cloning:
- expressed in Bacillus subtilis; Homo sapiens [Babe 1998]
- expressed in Escherichia coli; Homo sapiens [Zhao 2007a]
- expressed in Escherichia coli BL21(DE3) cells; Homo sapiens [Hirata 2006]
- S195A variant expressed in Escherichia coli; Homo sapiens [Hink-Schauer 2002]

Purification:
- DE52 anion-exchange column chromatography, Q Sepharose column chromatography, hydroxylapatite column chromatography, and Sephadex G-75 gel filtration; Homo sapiens [Hirata 2006]
- homogeneity; Rattus norvegicus [Sayers 1994]
- nickel chelation column chromatography; Homo sapiens [Zhao 2007a]

Names used:
- fragmentin; Rattus norvegicus [Shi 1992]
- Gr3; Homo sapiens [Hirata 2006]
- granzyme 3; Homo sapiens [Wilharm 1999b, Hameed 1988, Babe 2004a, Hirata 2006]
- granzyme K; Homo sapiens, Rattus norvegicus, Mus musculus [Bratke 2005, Bade 2005, Babe 2004a, Babe 2004b]
- granzyme tryptase K; Mus musculus, Homo sapiens [Plasman 2014]
- GRK; Homo sapiens [Bratke 2005, Zhao 2007b, Bovenschen 2009, Bratke 2008, Cooper 2011]
- grzK; Mus musculus [Jenkins 2008]
- Gzm K; Homo sapiens [Guo 2008]
- GzmK; Mus musculus, Homo sapiens [Wilharm 1999a, Hink-Schauer 2002, Bade 2005, Guo 2010]
- GzmK (shows tryptase activity); Homo sapiens [Zhao 2007a]
- lymphocyte tryptase 2; Homo sapiens [Wilharm 1999b]
- RNK-Tryp-2; Rattus norvegicus [Sayers 1994, Babe 2004a]
- S01.146 (Merops ID); Homo sapiens [Jackson 1998]
- tryptase; Homo sapiens [Cooper 2011]

References:
[Babe 1998] Babe, L.M.; Yoast, S.; Dreyer, M.; Schmidt, B.F. Heterologous expression of human granzyme K in Bacillus subtilis and characterization of its hydrolytic activity in vitro (1998), Biotechnol. Appl. Biochem., 27, 117-124.
[Wilharm 1999a] Wilharm, E.; Tschopp, J.; Jenne, D.E. Biological activities of granzyme K are conserved in the mouse and account for residual Z-Lys-SBzl activity in granzyme A-deficient mice (1999), FEBS Lett., 459, 139-142.
[Wilharm 1999b] Wilharm, E.; Parry, M.A.; Friebel, R.; Tschesche, H.; Matschiner, G.; Sommerhoff, C.P.; Jenne, D.E. Generation of catalytically active granzyme K from Escherichia coli inclusion bodies and identification of efficient granzyme K inhibitors in human plasma (1999), J. Biol. Chem., 274, 27331-27337.
[Hink-Schauer 2002] Hink-Schauer, C.; Estebanez-Perpina, E.; Wilharm, E.; Fuentes-Prior, P.; Klinkert, W.; Bode, W.; Jenne, D.E. The 2.2-A crystal structure of human pro-granzyme K reveals a rigid zymogen with unusual features (2002), J. Biol. Chem., 277, 50923-50933.
[Shi 1992] Shi, L.; Kam, C.M.; Powers, J.C.; Aebersold, R.; Greenberg, A.H. Purification of three cytotoxic lymphocyte granule serine proteases that induce apoptosis through distinct substrate and target cell interactions (1992), J. Exp. Med., 176, 1521-1529.
[Hameed 1988] Hameed, A.; Lowrey, D.M.; Lichtenheld, M.; Podack, E.R. Characterization of three serine esterases isolated from human IL-2 activated killer cells (1988), J. Immunol., 141, 3142-3147.
[Sayers 1994] Sayers, T.J.; Wiltrout, T.A.; Smyth, M.J.; Ottaway, K.S.; Pilaro, A.M.; Sowder, R.; Henderson, L.E.; Sprenger, H.; Lloyd, A.R. Purification and cloning of a novel serine protease, RNK-Tryp-2, from the granules of a rat NK cell leukemia (1994), J. Immunol., 152, 2289-2297.
[Jackson 1998] Jackson, D.S.; Fraser, S.A.; Ni, L.M.; Kam, C.M.; Winkler, U.; Johnson, D.A.; Froelich, C.J.; Hudig, D.; Powers, J.C. Synthesis and evaluation of diphenyl phosphonate esters as inhibitors of the trypsin-like granzymes A and K and mast cell tryptase (1998), J. Med. Chem., 41, 2289-2301.
[Bratke 2005] Bratke, K.; Kuepper, M.; Bade, B.; Virchow, J.C.; Luttmann, W. Differential expression of human granzymes A, B, and K in natural killer cells and during CD8+ T cell differentiation in peripheral blood (2005), Eur. J. Immunol., 35, 2608-2616.
[Bade 2005] Bade, B.; Lohrmann, J.; ten Brinke, A.; Wolbink, A.M.; Wolbink, G.J.; ten Berge, I.J.; Virchow, J.C.; Luttmann, W.; Hack, C.E. Detection of soluble human granzyme K in vitro and in vivo (2005), Eur. J. Immunol., 35, 2940-2948.
[Babe 2004a] Babe, L.M.; Schmidt, B.F. Granzyme K (2004), Handbook of Proteolytic Enzymes (Barrett, A. J. , Rawlings, N. D. , Woessner; j. F. , eds. )Academic Press, 2, 1552-1554.
[Babe 2004b] Babe, L.M.; Schmidt, B.F. Granzyme K (2004), Handbook of Proteolytic Enzymes (Barrett,A. J. ;Rawlings,N. D. ,Woessner), 2, 1552-1554.
[Hirata 2006] Hirata, Y.; Inagaki, H.; Shimizu, T.; Li, Q.; Nagahara, N.; Minami, M.; Kawada, T. Expression of enzymatically active human granzyme 3 in Escherichia coli for analysis of its substrate specificity (2006), Arch. Biochem. Biophys., 446, 35-43.
[Zhao 2007a] Zhao, T.; Zhang, H.; Guo, Y.; Zhang, Q.; Hua, G.; Lu, H.; Hou, Q.; Liu, H.; Fan, Z. Granzyme K cleaves the nucleosome assembly protein SET to induce single-stranded DNA nicks of target cells (2007), Cell Death Differ., 14, 489-499.
[Zhao 2007b] Zhao, T.; Zhang, H.; Guo, Y.; Fan, Z. Granzyme K directly processes Bid to release cytochrome c and endonuclease G leading to mitochondria-dependent cell death (2007), J. Biol. Chem., 282, 12104-12111.
[Guo 2008] Guo, Y.; Chen, J.; Zhao, T.; Fan, Z. Granzyme K degrades the redox/DNA repair enzyme Ape1 to trigger oxidative stress of target cells leading to cytotoxicity (2008), Mol. Immunol., 45, 2225-2235.
[Bovenschen 2009] Bovenschen, N.; Quadir, R.; van den Berg, A.L.; Brenkman, A.B.; Vandenberghe, I.; Devreese, B.; Joore, J.; Kummer, J.A. Granzyme K displays highly restricted substrate specificity that only partially overlaps with granzyme A (2009), J. Biol. Chem., 284, 3504-3512.
[Bratke 2008] Bratke, K.; Klug, A.; Julius, P.; Kuepper, M.; Lommatzsch, M.; Sparmann, G.; Luttmann, W.; Virchow, J.C. Granzyme K: a novel mediator in acute airway inflammation (2008), Thorax, 63, 1006-1011.
[Jenkins 2008] Jenkins, M.R.; Trapani, J.A.; Doherty, P.C.; Turner, S.J. Granzyme K expressing cytotoxic T lymphocytes protects against influenza virus in granzyme AB-/- mice (2008), Viral Immunol., 21, 341-346.
[Guo 2010] Guo, Y.; Chen, J.; Shi, L.; Fan, Z. Valosin-containing protein cleavage by granzyme K accelerates an endoplasmic reticulum stress leading to caspase-independent cytotoxicity of target tumor cells (2010), J. Immunol., 185, 5348-5359.
[Cooper 2011] Cooper, D.M.; Pechkovsky, D.V.; Hackett, T.L.; Knight, D.A.; Granville, D.J. Granzyme K activates protease-activated receptor-1 (2011), PLoS ONE, 6, e21484.
[Plasman 2014] Plasman, K.; Demol, H.; Bird, P.I.; Gevaert, K.; Van Damme, P. Substrate specificities of the granzyme tryptases A and K (2014), J. Proteome Res., 13, 6067-6077.
[Sharma 2016] Sharma, M.; Merkulova, Y.; Raithatha, S.; Parkinson, L.G.; Shen, Y.; Cooper, D.; Granville, D.J. Extracellular granzyme K mediates endothelial activation through the cleavage of protease-activated receptor-1 (2016), FEBS J., 283, 1734-1747 .
[Turner 2019] Turner, C.T.; Zeglinski, M.R.; Richardson, K.C.; Zhao, H.; Shen, Y.; Papp, A.; Bird, P.I.; Granville, D.J. Granzyme K expressed by classically activated macrophages contributes to inflammation and impaired remodeling (2019), J. Invest. Dermatol., 139, 930-939 .